PPP2 catalitic (PPP2 alpha and beta isozyme)
Signalling relations curated in SPIKE. Organism: Homo sapiens.

Family with members: PPP2CA, PPP2CB
Upstream: TGFBR2 activates (+) PPP2 catalitic. Extracted automatically from Kegg XML filespath:hsa04350